Galactose metabolism in Clostridioides difficile 630
Subsystem of Larocque2014 - Metabolic reconstruction of Clostridium difficile pathogenic strain 630 (iMLTC806cdf) (BioModels MODEL1409240004), a genome-scale metabolic model of Clostridioides difficile 630. It holds 12 reactions.

1. D-galactose 1-epimerase (ID_329), EC 5.1.3.3
   beta-D-galactose -> alpha-D-galactose  (cytosol)

2. galactokinase (ID_763), EC 2.7.1.6
   ATP + alpha-D-galactose -> phosphate + ADP + alpha-D-galactose 1-phosphate  (cytosol)

3. UDP-D-glucose:alpha-D-galactose 1-phosphate uridylyltransferase (ID_417), EC 2.7.7.12
   UDP-D-glucose + alpha-D-galactose 1-phosphate -> alpha-D-glucose 1-phosphate + UDP-D-galactose  (cytosol)

4. D-glucose 1-phosphate 1-epimerase (ID_255), EC 5.1.3.15
   alpha-D-glucose 1-phosphate -> beta-D-glucose 1-phosphate  (cytosol)

5. UDP-glucose 4-epimerase (ID_444), EC 5.1.3.2
   UDP-D-galactose <-> UDP-D-glucose  (cytosol)

6. Galactitol-1-phosphate:NAD+ oxidoreductase (ID_742), EC 1.1.1.251
   NAD+ + galactitol-1-phosphate <-> NADH + H+ + tagatose-6-phosphate  (cytosol)

7. CTP:tagatose-6-phosphate 1-phosphotransferase (ID_491), EC 2.7.1.11
   CTP + tagatose-6-phosphate -> CDP + tagatose-1,6-bisphosphate  (cytosol)

8. tagatose-bisphosphate aldolase (ID_205), EC 4.1.2.40
   tagatose-1,6-bisphosphate -> dihydroxyacetone phosphate + D-glyceraldehyde-3-phosphate  (cytosol)

9. ATP:tagatose-6-phosphate 1-phosphotransferase (ID_532), EC 2.7.1.144
   ATP + tagatose-6-phosphate -> ADP + tagatose-1,6-bisphosphate  (cytosol)

10. UTP:tagatose-6-phosphate 1-phosphotransferase (ID_480), EC 2.7.1.11
   UTP + tagatose-6-phosphate -> UDP + tagatose-1,6-bisphosphate  (cytosol)

11. ITP:tagatose-6-phosphate 1-phosphotransferase (ID_631), EC 2.7.1.11
   ITP + tagatose-6-phosphate -> IDP + tagatose-1,6-bisphosphate  (cytosol)

12. galactose-6-phosphate isomerase (ID_633), EC 5.3.1.26
   D-galactose 6-phosphate -> tagatose-6-phosphate  (cytosol)